Reaction: (2R,3S)-2-methylcitrate(3-) = pyruvate + succinate
Mass and charge balanced.
Compounds:
- (2R,3S)-2-methylcitrate(3-) (MNXM1108543; chebi:10860), C7H7O7, charge -3, SMILES C[C@H](C(=O)[O-])[C@](O)(CC(=O)[O-])C(=O)[O-]
- pyruvate (MNXM23; chebi:15361), C3H3O3, charge -1, SMILES CC(=O)C(=O)[O-]
- succinate (MNXM25; chebi:30031), C4H4O4, charge -2, SMILES O=C([O-])CCC(=O)[O-]

The same reaction in each source database:
- ModelSEED: 2-Methylcitrate = Pyruvate + Succinate

Names: methyisocitrate lyase, mitochondrial; MCITLm; methyisocitrate lyase; methylisocitrate lyase
EC numbers: 4.1.3.30 (methylisocitrate lyase)
Source identifiers: ModelSEED rxn09402
MetaNetX MNXR145550
